Curated lipid reactions of one Homo sapiens enzyme (SwissLipids):

1. H2O + 1,2-dioctanoyl-sn-glycero-3-phospho-1D-myo-inositol-3,4,5-trisphosphate => 1,2-dioctanoyl-sn-glycero-3-phospho-1D-myo-inositol-4,5-bisphosphate + phosphate (RHEA:43553)
2. H2O + 1,2-dihexadecanoyl-sn-glycero-3-phospho-1D-myo-inositol-3,4,5-trisphosphate => 1,2-dihexadecanoyl-sn-glycero-3-phospho-1D-myo-inositol-4,5-bisphosphate + phosphate (RHEA:43561)
3. 1,2-diacyl-sn-glycero-3-phospho-1D-myo-inositol-3,4,5-trisphosphate + H2O => phosphate + 1,2-diacyl-sn-glycero-3-phospho-1D-myo-inositol-4,5-bisphosphate (RHEA:25018)

This is PTEN (Phosphatidylinositol 3,4,5-trisphosphate 3-phosphatase and dual-specificity protein phosphatase PTEN, P60484), Homo sapiens.